MNXR180776: glycerol-3-phosphate acyltransferase ((11Z)-C18:1)

Reaction: cis-octadec-11-enoyl-[acyl-carrier protein] (MNXM499521) + sn-glycerol 3-phosphate (MNXM66) = 1-octadec-11-enoyl-sn-glycerol 3-phosphate (MNXM732146) + ACP (MNXM740696)
Not balanced or not checked.
Compounds:
- cis-octadec-11-enoyl-[acyl-carrier protein] (MNXM499521; seedM:cpd29680)
- sn-glycerol 3-phosphate (MNXM66; chebi:57597), C3H7O6P, charge -2, SMILES O=P([O-])([O-])OC[C@H](O)CO
- 1-octadec-11-enoyl-sn-glycerol 3-phosphate (MNXM732146; seedM:cpd15328)
- ACP (MNXM740696; seedM:cpd11493)

The same reaction in each source database:
- ModelSEED rxn34963 (glycerol-3-phosphate acyltransferase ((11Z)-C18:1); R_G3PAT181h): 2 H+ + Glycerol-3-phosphate + cis-octadec-11-enoyl-[acyl-carrier protein] = ACP + 1-octadec-11-enoyl-sn-glycerol 3-phosphate
